a crotonyl-[acp] (cpd48684) in ModelSEED biochemistry

formula C18H30N3O9PR2S, charge 0; SMILES *[NH2+][C@@H](COP(=O)([O-])OCC(C)(C)[C@@H](O)C(=O)NCCC(=O)NCCSC(=O)/C=C/C)C(*)=O

MetaCyc Crotonyl-ACP

Consumed in:
- Glycine + a crotonyl-[acp] <=> an (R)-3-[(carboxylmethyl)amino]butanoyl-[acp] (rxn57819)
- H2O + Glycine + a crotonyl-[acp] <=> 2 H+ + ACP + (R)-3-[(carboxylmethyl)amino]butanoate (rxn58347)